Regulon: CTA8 regulon (part 4 of 4)
Species: Candida albicans SC5314
Database: YEASTRACT+
Systematic name: C1_09170W_A
Product: stress-responsive transcription factor
Targets: 4865 genes: 1544 with DNA binding evidence, 4499 with expression evidence, 1178 with both
Sign: positive means that the factor raises the gene's expression

TIF3, TIM21, TIM22, TLO7, TOS4, TPI1, TPK2, TPO3, TPO5, TPS2, TYE7, UBI3, UCF1, UGA1, UGA33, UME7, UPC2, URA1, URA2, URK1, UTP20, VMA22, VPS17, VPS28, VPS41,
VPS70, VTC3, VTC4, WH11, WOR4, WSC4, XKS1, YAK1, YKE2, YML6, YPD1, YTH1, ZCF21, ZCF26, ZCF28, ZCF29, ZCF8, ZRT2

RNA-seq analysis - WT vs TF Under-expression (indirect evidence; PMID 29590106). Strain CaLC5012. Condition: Grown in YPD medium at 30 ºC until mid-log phase (approximately 4 hours) in the presence of  20 μg/mL of doxycycline. Transcription factor promotor switch to tetO in the presence of doxycycline. Genes positively regulated (1577):
ABP1, ACE2, ACS1, ADAEC, ADE13, ADE17, ADE8, ADH1, ADH5, ADK1, VIP1, AFT2, AGE1, AGP2, AHP1, ALG5, ALG9, ALO1, ALP1, ALS2, APE2, APL4, APS3, AQY1, ARE2,
ARF1, ARF2, ARF3, ARH2, ARL1, ARL3, ARP1, ARP2, ARP3, ARP8, ASC1, ASE1, ASG1, ASH1, ASK1, ATC1, ATG15, ATO2, ATO6, ATP16, ATP5, AUR1, AVT4, AYR2, BBC1,
BCY1, BFA1, BLP1, BMH1, BMT5, BMT6, BMT8, BNA4, BRN1, BUB1, BUB2, BUB3, BUD14, BUD6, BZZ1, C1_00030C_A, C1_00100C_A, C1_00210C_A, C1_00270W_A, C1_00310W_A, C1_00320W_A, C1_00330C_A, C1_00420W_A, ATG18, C1_00450C_A,
C1_00460W_A, C1_00470C_A, C1_00510W_A, C1_00530C_A, C1_00660C_A, C1_00760W_A, ORC6, KRP1, C1_01080W_A, GAC1, C1_01190C_A, C1_01220C_A, C1_01290C_A, C1_01360C_A, C1_01490W_A, C1_01710W_A, C1_01750W_A, NRI2, C1_01840C_A, C1_01890C_A, C1_01930W_A, C1_02020W_A, C1_02100W_A, ATG5, C1_02210W_A,
C1_02320C_A, C1_02650W_A, MNN44, C1_02740C_A, RSC2, C1_02770W_A, C1_02780W_A, C1_03120W_A, C1_03240W_A, ARP7, C1_03360W_A, C1_03400W_A, C1_03430W_A, SIP3, C1_03460C_A, C1_03490W_A, C1_03510C_A, C1_03690W_A, C1_03720C_A, C1_03750W_A, C1_04180W_A, C1_04220C_A, C1_04580C_A, C1_04700C_A, C1_04910C_A,
C1_04980C_A, C1_04990C_A, C1_05120W_A, C1_05160C_A, C1_05370C_A, C1_05390C_A, C1_05490C_A, C1_05540C_A, C1_05610W_A, C1_05670W_A, C1_05720W_A, RSC9, C1_05900W_A, C1_06500W_A, C1_06560W_A, C1_06590C_A, C1_06600W_A, NAA20, C1_06660W_A, C1_06670W_A, C1_06700W_A, C1_06840C_A, C1_06870C_A, C1_06890C_A, C1_06970C_A,
C1_07040C_A, C1_07100C_A, C1_07160C_A, C1_07210C_A, C1_07260C_A, C1_07340W_A, C1_07440W_A, C1_07450W_A, C1_07530W_A, C1_07780W_A, C1_07810C_A, C1_07840W_A, C1_08140W_A, C1_08150C_A, SFH1, OSH2, C1_08240C_A, C1_08340C_A, C1_08350C_A, C1_08390C_A, C1_08440C_A, C1_08470W_A, C1_08490W_A, YPK1, C1_08680C_A,
C1_08760W_A, C1_08770W_A, C1_08780W_A, C1_08800W_A, C1_08900W_A, C1_09210C_A, C1_09240C_A, C1_09520C_A, C1_09610W_A, C1_09650W_A, C1_09820C_A, CUB1, C1_10080W_A, C1_10090C_A, C1_10120C_A, C1_10280C_A, C1_10350C_A, C1_10360C_A, C1_10410W_A, C1_10420C_A, GPC1, C1_10500W_A, TCB1, C1_10710C_A, C1_10750C_A,
C1_10810W_A, C1_10820C_A, C1_10840C_A, C1_10890C_A, C1_10920W_A, C1_11010C_A, C1_11080W_A, C1_11120C_A, C1_11160C_A, C1_11270W_A, C1_11280W_A, C1_11300C_A, C1_11320C_A, C1_11580W_A, C1_11600W_A, C1_11670W_A, C1_11720W_A, C1_11730W_A, C1_11740W_A, C1_11850W_A, C1_11930W_A, CWP419, POM1, C1_12400C_A, C1_12430W_A,
C1_12740W_A, C1_12860C_A, C1_12880C_A, C1_12900W_A, C1_13260W_A, CGA1, C1_13770C_A, SMF13, APL1, C1_14180W_A, C1_14190C_A, C1_14200W_A, RSC8, C1_14250C_A, C1_14310W_A, C1_14350W_A, C1_14470W_A, C1_14520W_A, C1_14530W_A, C1_14630C_A, C2_00060C_A, C2_00110W_A, C2_00180C_A, C2_00190C_A, PRP18,
C2_00270C_A, C2_00320W_A, C2_00360C_A, C2_00420W_A, C2_00490W_A, C2_00510W_A, C2_00550W_A, RSC58, C2_00590W_A, C2_00650W_A, C2_00690W_A, C2_00740C_A, C2_00760C_A, C2_00770W_A, C2_01250W_A, C2_01340W_A, ENT2, C2_01680C_A, C2_02000W_A, C2_02040W_A, C2_02050C_A, ZRT3, C2_02190C_A, C2_02260W_A, C2_02360C_A,
C2_02390W_A, C2_02420C_A, C2_02500W_A, SDH8, C2_02660W_A, C2_02700C_A, C2_02800W_A, C2_02870W_A, C2_02920W_A, C2_02930C_A, C2_03020C_A, C2_03140C_A, C2_03170W_A, C2_03260W_A, C2_03340W_A, C2_03460C_A, C2_03530W_A, C2_03760C_A, C2_03780C_A, C2_03800C_A, C2_03900C_A, C2_04130W_A, RIM111, CWR1, C2_04490W_A,
C2_04620W_A, C2_04780W_A, C2_04850C_A, C2_04870C_A, C2_05130W_A, C2_05170W_A, C2_05410W_A, C2_05560W_A, C2_05640W_A, C2_05710C_A, C2_05770W_A, C2_05800C_A, C2_05820W_A, C2_06430C_A, CIS302, C2_06560W_A, C2_06570C_A, SKY2, C2_06740W_A, C2_06760C_A, C2_06920C_A, C2_07010W_A, HSH49, SNF12, C2_07290W_A,
C2_07370W_A, C2_07390C_A, C2_07420W_A, C2_07430C_A, C2_07440C_A, C2_07510W_A, C2_07550W_A, C2_07630C_A, C2_07640W_A, C2_07650C_A, C2_08100W_A, C2_08380C_A, C2_08390W_A, C2_08720W_A, C2_08830W_A, C2_08850C_A, FPK1, C2_08910C_A, C2_08920W_A, C2_08950W_A, C2_08960C_A, C2_08990C_A, C2_09100C_A, C2_09280C_A, RHA1,
C2_09620W_A, C2_09670C_A, C2_09710C_A, C2_09820W_A, C2_09870W_A, C2_10010C_A, C2_10460C_A, C2_10470C_A, C2_10600W_A, C2_10680W_A, C2_10870W_A, C3_00120W_A, C3_00130C_A, C3_00170C_A, C3_00190W_A, C3_00210C_A, C3_00390W_A, C3_00620C_A, C3_00680C_A, C3_00790W_A, EIS1, C3_00940W_A, C3_01100W_A, C3_01180C_A, C3_01210C_A,
C3_01260C_A, C3_01540W_A, C3_01690W_A, PAL1, C3_01940C_A, C3_02120W_A, C3_02180C_A, C3_02410C_A, C3_02580C_A, C3_02770C_A, C3_02790W_A, C3_02880W_A, C3_02890C_A, C3_02910W_A, C3_02920W_A, C3_03100C_A, C3_03160C_A, C3_03230C_A, C3_03330C_A, C3_03410C_A, C3_03430C_A, C3_03670W_A, C3_03930W_A, QCR6, C3_04130W_A,
C3_04190W_A, C3_04360W_A, C3_04590W_A, C3_04690C_A, C3_04780C_A, C3_04810C_A, C3_04920C_A, C3_04970C_A, C3_05090C_A, C3_05120C_A, C3_05250C_A, C3_05290C_A, C3_05360C_A, C3_05450C_A, C3_06140W_A, C3_06270C_A, C3_06280W_A, C3_06290W_A, C3_06440W_A, C3_06490W_A, C3_06550C_A, C3_06560W_A, C3_06700C_A, C3_06710W_A, C3_06860C_A,
C3_07110W_A, C3_07140C_A, C3_07350W_A, C3_07430W_A, C3_07450C_A, C3_07460W_A, PRP19, C3_07490W_A, C3_07670W_A, C3_07690C_A, C3_07820W_A, C3_07850W_A, C3_07910W_A, C3_07920W_A, C3_07930C_A, C3_07940W_A, VMA6, C4_00030C_A, C4_00050W_A, C4_00070C_A, C4_00170W_A, C4_00210W_A, C4_00260W_A, C4_00410W_A, C4_00420C_A,
C4_00470C_A, C4_00580W_A, C4_00590C_A, C4_00680W_A, C4_00710W_A, C4_00840W_A, C4_00910C_A, C4_00950C_A, C4_01020C_A, C4_01710C_A, C4_01760W_A, C4_01800W_A, C4_01830C_A, C4_01860C_A, C4_01910W_A, C4_01950W_A, C4_01960C_A, C4_01970W_A, C4_02110W_A, C4_02570C_A, C4_02580W_A, CAC1, C4_02690W_A, C4_02860W_A, C4_02920W_A,
C4_03000C_A, C4_03130W_A, C4_03190W_A, C4_03200C_A, AIF1, C4_03370C_A, C4_03500C_A, C4_03600C_A, C4_03950C_A, C4_03960W_A, C4_03990C_A, C4_04110W_A, C4_04230W_A, C4_04240C_A, C4_04350W_A, C4_04390W_A, C4_04600C_A, C4_04620C_A, C4_04660C_A, C4_04720W_A, C4_04750W_A, C4_04870C_A, C4_04920W_A, C4_05080C_A, C4_05390W_A,
C4_05440C_A, SEG1, C4_05730W_A, C4_05810W_A, C4_05900C_A, C4_06140C_A, C4_06200W_A, C4_06230C_A, C4_06660W_A, C4_06710W_A, C4_06730C_A, C4_06740C_A, RVB1, C4_06860C_A, C4_07080C_A, C4_07170C_A, C4_07200C_A, C4_07210W_A, C5_00080C_A, C5_00090C_A, C5_00100C_A, C5_00170W_A, EIP1, C5_00390C_A, C5_00400C_A,
C5_00780C_A, C5_00800C_A, C5_00840W_A, C5_01000C_A, C5_01190W_A, C5_01220W_A, C5_01290C_A, C5_01440C_A, C5_01490C_A, C5_01530C_A, C5_01540W_A, C5_01550C_A, INP54, C5_02140C_A, C5_02190C_A, C5_02500C_A, C5_02640W_A, C5_02680W_A, C5_02690W_A, RUT1, C5_03100C_A, C5_03140C_A, C5_03170C_A, LSM7, C5_03480C_A,
C5_03550W_A, C5_03560W_A, C5_03570W_A, C5_03780C_A, C5_03870C_A, C5_04150C_A, C5_04170W_A, C5_04260W_A, C5_04300C_A, C5_04360C_A, C5_04410C_A, C5_04540C_A, SPT4, C5_04640C_A, C5_04720C_A, C5_05040W_A, C5_05200C_A, C5_05210W_A, COR1, PSY4, C5_05360C_A, C5_05440C_A, C5_05510C_A, C6_00090W_A, RHT1,
C6_00250W_A, C6_00290W_A, C6_00310W_A, C6_00360C_A, C6_00380C_A, C6_00390W_A, C6_00400C_A, C6_00430C_A, C6_00660C_A, C6_00700C_A, C6_00710W_A, C6_00760W_A, C6_00770C_A, C6_00810C_A, GPX31, C6_00890W_A, AIP5, C6_00940C_A, C6_00980C_A, C6_01050W_A, C6_01210W_A, C6_01300W_A, C6_01420C_A, C6_01560W_A, C6_01750C_A,
C6_01780C_A, C6_02020C_A, C6_02030C_A, SLM2, C6_02190C_A, C6_02330W_A, C6_02490C_A, C6_02560W_A, C6_02580W_A, VPS9, C6_02650C_A, C6_02760W_A, C6_02790C_A, C6_02940C_A, C6_02990W_A, C6_03150C_A, C6_03290W_A, C6_03370W_A, C6_03390W_A, C6_03460W_A, C6_03550C_A, C6_03590C_A, C6_03960W_A, C6_03990C_A, C6_04120C_A,
C6_04250W_A, C6_04480C_A, C6_04560W_A, C6_04650W_A, C7_00010C_A, C7_00070C_A, C7_00150W_A, C7_00190W_A, C7_00230W_A, C7_00250C_A, C7_00300W_A, C7_00340C_A, C7_00380W_A, C7_00420C_A, C7_00450C_A, CTR9, C7_00590W_A, C7_00880C_A, C7_00910C_A, C7_01000C_A, MSC3, C7_01100C_A, C7_01230C_A, C7_01490W_A, C7_01510W_A,
C7_01570C_A, C7_01610W_A, C7_01650W_A, C7_01670W_A, NSL1, C7_01910C_A, C7_01930C_A, C7_01940C_A, C7_02110W_A, C7_02170C_A, C7_02220C_A, C7_02370W_A, C7_02450W_A, C7_02480W_A, C7_02600C_A, C7_02610C_A, C7_02780W_A, C7_02850W_A, C7_03160W_A, C7_03200C_A, C7_03240W_A, C7_03370C_A, C7_03410C_A, C7_03980W_A, C7_04000W_A,
C7_04090C_A, ENV7, C7_04120W_A, C7_04210C_A, C7_04240C_A, C7_04280C_A, CAC2, CAF16, CAN1, CAN2, CAN3, CAP4, CAR2, CAS1, CBF1, CBK1, CBP1, CCP1, CCR4, CDC10, CDC12, CDC14, CDC15, CDC19, CDC20,
CDC21, CDC28, CDC34, CDC45, CDC47, CDC5, CDC50, CDC55, CDC73, CDR1, CDR11, CDR2, CDR4, CDS1, CET1, CFL1, CGT1, CHL4, CHS1, CHS5, CHS8, CHT2, CHT3, CIRT4B, CLB2,
CLB4, CLC1, CMD1, CMK1, CNT, COF1, COG4, COQ3, COQ4, COQ5, COQ6, COX13, COX15, COX4, COX5, COX8, CPH2, CRG1, CRH11, CRH12, CRK1, CRN1, CRP1, CR_00060C_A, CR_00160C_A,
CR_00280C_A, CR_00350W_A, CR_00750C_A, CR_00910W_A, CR_01100C_A, TAF10, NNF1, CR_01440C_A, CR_01770C_A, CR_02100C_A, FRK1, CR_02260C_A, CR_02390W_A, CR_02410W_A, CR_02460W_A, CR_02500W_A, CR_02510W_A, CR_02570C_A, CR_02670C_A, CR_02800C_A, CR_02960W_A, CR_03020C_A, DOM34, CR_03120W_A, CR_03250C_A,
CR_03260W_A, CR_03310C_A, CR_03320C_A, CR_03330W_A, CR_03340C_A, CR_03410W_A, CR_03430W_A, CR_03460W_A, CR_03470W_A, CR_03520C_A, CR_03530W_A, CR_03700C_A, CR_03730C_A, CR_03740C_A, CR_03870W_A, CR_04020C_A, ARP5, CR_04220C_A, CR_04230W_A, CR_04350C_A, CR_04450C_A, CR_04490C_A, CR_05030W_A, CR_05210W_A, CR_05440W_A,
CR_05540C_A, CR_05560W_A, CR_05680C_A, CR_05710C_A, MDM36, CR_05750W_A, CR_05760C_A, CR_05840W_A, CR_05960W_A, CR_06010W_A, CR_06060W_A, CR_06070W_A, CR_06090W_A, CR_06290C_A, CR_06380C_A, HRD1, CR_06690C_A, CR_06770C_A, CR_06780W_A, CR_06820W_A, CR_07120C_A, CR_07140C_A, CR_07160C_A, CR_07190W_A, CR_07230W_A,
CR_07340C_A, CR_07460C_A, CR_07470W_A, CR_07480W_A, CR_07690W_A, CR_07760W_A, CR_07870W_A, CR_08040W_A, CR_08130W_A, CR_08290W_A, CR_08300C_A, CR_08410W_A, CR_08430W_A, CR_08550W_A, UBC9, CR_08620C_A, CR_08640C_A, CR_08650C_A, CR_08710W_A, CR_08930C_A, SLP3, CR_09190C_A, CR_09330C_A, UBC7, CR_09440C_A,
CR_09530C_A, CR_09930W_A, CR_10020C_A, CR_10040W_A, CR_10060W_A, CR_10400W_A, CR_10600C_A, SMD1, CSA1, CSE4, CSH3, CSP2, CST20, CTA4, CTA7, CTA8, CTA9, CTM1, CUE5, CUP9, CWH41, CWH43, CYK3, CYP1, CYT1,
DAD3, DAD4, DAK2, DAL1, DAM1, DAP1, DAP2, DCP2, DCW1, DEF1, DES1, DFG16, DIP5, DOG1, DOS2, DOT1, DOT5, DPB4, DPP1, DPP2, DSL1, DTD2, DUG3, DUO1, DUR1,2,
EAF6, ECM14, ECM21, ECM22, ECM3, ECM38, ECM4, ECM7, EFG1, EGD2, EHT1, ENA2, ENG1, ENO1, ENT3, ERG1, ERG10, ERG11, ERG13, ERG24, ERG251, ERG26, ERG27, ERG3, ERG4,
ERG5, ERG6, ERG7, ERO1, ERV46, ESA1, ESS1, ETR1, EXM2, EXO1, EXO84, FBA1, FCA1, FCR1, FCY2, FCY21, FCY24, FEN12, FET34, FET99, FGR23, FGR29, FGR32, FGR41, FGR50,
FGR6-1, FGR6-10, FGR6-3, FGR6-4, FKH2, FLO8, FPG1, FRP6, FTR1, FUN31, GAD1, GAP1, GAP2, GAP5, GAP6, GAT1, GBP2, GCA1, GCF1, GCN5, GCV1, GCV2, GCY1, GDB1, GDH2,
GDS1, GEF2, GGA2, GIS2, GIT1, GIT2, GIT3, GLC3, GLC7, GLE2, GLK1, GLK4, GLO3, GLY1, GNP1, GPA2, GPD1, GPD2, GPH1, GPI19, GPI8, GPM1, GPM2, GPX2, GPX3,
GRP1, GRP2, GRR1, GSH2, GSY1, GUK1, GUT2, GYP1, GYP5, GYP7, HAL9, HAP43, HAP5, HAT1, HAT2, HBR1, HCH1, HCM1, HDA1, HEM1, HEM13, HEM14, HEX3, HGT3, HGT6,
HGT7, HGT8, HHF1, HHF22, HHO1, HHT1, HHT2, HHT21, HIP1, HMO1, HMS1, BIO5, HNT1, HNT2, HOF1, HOL4, HOS3, HPA2, HRK1, HRR25, HRT2, HSK3, HSL1, HSP21, HST3,
HST7, HTA1, HTA2, HTA3, HTB1, HWP2, HXK2, HYM1, HYR3, IAH1, IFA14, IFE2, IFF11, IFF3, IFF9, IFU5, IHD1, IML2, IMP1, INO4, INP51, INT1, IPP1, IQG1, IRO1,
ISN1, IST1, IST2, ITR1, KIC1, KIN2, KIN3, KIS1, KIS2, KRE6, KSR1, LAB5, LAP3, LAP4, LAT1, LEM3, LEU1, LEU4, LIP6, LKH1, LPD1, LPI9, LPT1, LRO1, LSC1,
LSC2, LSM6, LTE1, LTP1, LYS142, MAE1, MAF1, MAS1, MBP1, MCI4, MCM1, MSC7, MCT1, MDG1, MDH1-3, MDL1, MED17, MED18, MED20, MED3, MED9, MEP1, MET16, MET6, MHP1,
MIF2, MIG1, MIH1, MIM1, MIS11, MIT1, MKK2, MLP1, MMD1, MNL1, MNN1, MNN10, MNN14, MNN21, MNN22, MNS1, MOB1, MP65, MRV2, MRV5, MSB1, MSB2, MSN4, MSN5, MSO1,
MTR2, MUM2, MUP1, MUQ1, MVD, MYO5, NAG6, NAT4, NAT5, NBP35, NCB2, NCE102, NCE4, NCP1, NDE1, NHP6A, NHX1, NIF3, NIT2, NPL3, NPL6, NPR1, NRG1, NSP1, NTH1,
NUC2, NUF2, NUO2, NUP, OBPA, OCA6, OFD1, OFR1, OLE1, OLE2, OPI1, OPT1, OPT2, OPT3, ORC1, ORF298, OSH3, OSM1, OSM2, OXR1, OYE23, PAN1, PBP2, PCL2, PCL7,
PCT1, PDA1, PDC11, PDE2, PDK2, PDR16, PDR6, PDX1, PDX3, PEP12, PEX13, PEX14, PEX19, PEX2, PEX4, PEX5, PEX6, PFK1, PFK2, PFK26, PGA10, PGA26, PGA32, PGA33, PGA38,
PGA4, PGA48, PGA52, PGA53, PGA6, PGI1, PGK1, PGM2, PHHB, PHM5, PHO113, PHO15, PHO23, PHO4, PHO84, PHO85, PHO87, PHR2, PIKA, PIL1, PIR1, PKC1, PKH2, PKH3, PLB1,
PLB3, PLB4.5, PLB5, PLD1, PMC1, PMI1, PMT4, PMT6, POL30, POL32, POL93, POS5, POT1-2, PPH21, PRB1, PRD1, PRK1, PRM1, PSA2, PSD1, PSF2, PSP1, PST3, PTC4, PTC5,
PTC6, PTR22, PUS4, PUT2, PXA1, QCR8, QCR9, QDR1, QDR3, RAD1, RAD16, RAD52, RAD54, RAD57, RBE1, RBF1, RBR3, RBT4, RCA1, RCH1, RCK2, RCT1, REG1, RFC4, RFG1,
RGD3, RHD1, RHD3, RHO3, RHR2, RIB1, RIB3, RIB4, RIB5, RIM101, RIM11, RIM9, RIP1, RNH1, RNH35, RNR1, RNR21, RNR22, ROB1, ROT2, RPB7, RPD31, RPL10, RPL11, RPL12,
RPL13, RPL14, RPL15A, RPL16A, RPL18, RPL19A, RPL2, RPL20B, RPL21A, RPL23A, RPL24A, RPL25, RPL27A, RPL28, RPL29, RPL3, RPL30, RPL32, RPL37B, RPL38, RPL39, RPL40B, RPL42, RPL43A, RPL4B,
RPL5, RPL6, RPL82, RPL8B, RPO26, RPP0, RPP1A, RPP1B, RPP2A, RPS1, RPS10, RPS14B, RPS15, RPS16A, RPS17B, RPS18, RPS19A, RPS20, RPS21, RPS23A, RPS24, RPS25B, RPS26A, RPS27, RPS28B,
RPS42, RPS4A, RPS5, RPS6A, RPS8A, RPS9B, RSN1, RSP5, RSR1, RTS1, RTT109, RUB1, RVB2, RVS161, RVS167, RXT3, SAM2, SAP9, SAS3, SBP1, SCO1, SCS7, SCT1, SCT2, SCW11,
SDC1, SDS22, SDS24, SEC10, SEC13, SEC2, SEC20, SEC3, SEC6, SEC65, SEC9, SEH1, SET3, SFH5, SFP1, SGO1, SGS1, SHM2, SIN3, SIP5, SIS1, SIZ1, SKN2, SLA1, SLD1,
KER1, SLR1, SMF12, SMF3, SMI1, SNF1, SNF2, SNF4, SNF5, SNF7, SNG3, SNG4, SNT1, SOD5, SOD6, SPA2, SPC34, SPT14, SPT23, SPT3, SPT5, SPT7, SRB1, SRD1, SRP101,
SRV2, SSB1, SSN6, SSO2, SSP96, SSU81, SSY1, SSY5, SSZ1, STB3, STE11, STF2, STP1, STP2, STV1, SUC1, SUN41, SUP35, SUR2, SUR7, SWC4, SWD1, SWD2, SWE1, SWI4,
SWI6, SYG1, SYS3, TAF14, TAF145, TAF19, TAF4, TAF60, TBP1, TDH3, TEC1, TEM1, TFC4, TFS1, THI6, TIF, TIF11, TIM17, TIM22, TIM44, TIP41, TLO10, TOM40, TOS1, TOS4,
TPI1, TPK2, TPM2, TPO3, TPS1, TPS2, TPS3, TRP1, TRS20, TRS33, TSA1B, TUB4, TUP1, TUS1, UBA4, UBC4, UBC8, UBP13, UCF1, UFE1, UGA33, UGA6, UGP1, ULP1, ULP2,
UME1, UPC2, URA1, URA6, VAC8, VAM3, VAN1, VMA11, VMA2, VMA8, VPH1, VPH2, VPS17, VPS2, VPS20, VPS24, VPS28, VPS36, VPS4, VPS51, VPS53, VTC3, VTC4, WOR1, WOR4,
WSC2, WSC4, XKS1, XYL2, YAK1, YCK2, YCP4, YDC1, YFH1, YHB1, YHM2, YME1, YPS7, YPT1, YPT52, YPT53, YRB1, YST1, YTH1, YUH2, YVC1, YWP1, ZCF18, ZCF24, ZCF28,
ZRT2, ZSF1

RNA-seq - wt vs TF overexpression (indirect evidence; PMID 29590106). Strain SN95. Condition: Control, YPD, 30.C. Genes negatively regulated (299):
ABP2, AKR1, ALS9, AMS1, ARC18, ARC35, ARP9, AXL1, BPH1, BRO1, C1_00790W_A, C1_00810W_A, C1_00820W_A, C1_01950C_A, C1_02370C_A, C1_02470W_A, C1_04150C_A, C1_04160C_A, C1_04200C_A, C1_04280C_A, C1_04340C_A, C1_04850C_A, C1_05010C_A, C1_05100W_A, C1_06030C_A,
C1_06390W_A, C1_06480C_A, C1_07590C_A, C1_07690C_A, C1_07980C_A, C1_09110W_A, C1_09440W_A, C1_09740C_A, C1_09940W_A, C1_10320W_A, C1_10330C_A, C1_10540C_A, C1_11390W_A, C1_11800C_A, C1_12110C_A, C1_12480W_A, C1_12640W_A, C1_12690C_A, C1_12830C_A, C1_13240W_A, C1_13270W_A, C1_13280C_A, C1_13600W_A, C1_14430C_A, C2_01230W_A,
C2_01310W_A, C2_01650W_A, C2_01660C_A, C2_01730W_A, C2_01900C_A, C2_01930C_A, C2_02330W_A, C2_03290W_A, C2_03970W_A, C2_04300C_A, C2_04520C_A, C2_04740C_A, C2_05870W_A, C2_06510W_A, C2_06770W_A, C2_07140W_A, C2_07770C_A, C2_08520C_A, C2_08620W_A, C2_08630C_A, C2_08690C_A, C2_08740W_A, C2_09180W_A, C2_09240C_A, C2_09590C_A,
C2_09680W_A, C2_09910C_A, C2_09980W_A, C2_10200W_A, MIG2, C2_10650W_A, C3_01070C_A, C3_01090W_A, C3_01440C_A, C3_01640C_A, C3_01680C_A, C3_01950C_A, C3_02060W_A, C3_02200W_A, C3_02290W_A, YSY6, C3_03440C_A, C3_05300C_A, C3_05330C_A, C3_05430W_A, C3_05510W_A, C3_05850W_A, C3_06750W_A, C3_07030C_A, C3_07130W_A,
C3_07280C_A, C3_07330W_A, C3_07370W_A, C3_07540C_A, C4_00770C_A, C4_02420C_A, C4_02450W_A, C4_02520C_A, DNF3, C4_03860C_A, C4_03870C_A, C4_03920W_A, C4_04160W_A, C4_05220C_A, C4_05310W_A, C4_05340W_A, C4_05380C_A, C4_05890W_A, C4_06240W_A, C4_06450W_A, C5_00510W_A, C5_00810C_A, C5_02390C_A, C5_02520W_A, C5_02580W_A,
C5_02920W_A, C5_03000C_A, C5_03370C_A, C5_03840W_A, C5_03910C_A, C5_03940C_A, C5_03950W_A, C5_03970W_A, C5_04310W_A, C5_04550W_A, C5_04770W_A, C6_01360W_A, C6_01370W_A, C6_01380C_A, PMP1, C6_01880W_A, C6_02530C_A, C6_02680W_A, C6_03360C_A, PHO80, C6_03820C_A, C6_04300W_A, C6_04340W_A, C7_00030W_A, C7_00830C_A,
C7_01400C_A, C7_01720W_A, C7_01740C_A, C7_02210W_A, C7_02660C_A, C7_03280C_A, C7_03730C_A, C7_03760W_A, C7_03840W_A, C7_03860W_A, C7_04310C_A, CCE1, CDC27, COX2, COX7, CRZ2, CR_00600C_A, CR_01070W_A, CR_01180W_A, CR_01260W_A, CR_01280C_A, BIO4, CR_02680W_A, CR_02770C_A, CR_03130W_A,
CR_03180W_A, CR_03690W_A, CR_04850C_A, BIR1, CR_05310W_A, CR_05770W_A, CR_06430W_A, CR_06520C_A, CR_06920W_A, CR_06930W_A, CR_07110C_A, CR_07500W_A, CR_07640C_A, CR_09500C_A, CR_09510C_A, CR_09620C_A, CR_09670C_A, CR_09840C_A, CR_10190C_A, VPS3, CSO99, CTF5, CUP1, DBF2, DIE2,
DSE1, END3, ERD1, ERG20, ERG28, FGR17, FGR42, FUR1, GSG1, GTR1, GTT12, GUP1, HEM4, HGT5, ISA2, KTR4, LIP1, LYS12, MED11, MED14, MED8, MET8, MID1, MNN24, MNN4,
MNT3, MODF, MUC1, NRG2, PAD1, PEX12, PHO81, PIN4, PPH3, PPS1, PRC3, PSF1, RAD9, RBT7, RFC3, RGD1, SAC1, SEC5, SFT1, SIT1, SMC2, SPC19, SPT10, TEF4, TEP1,
TLO16, TLO9, TOA2, UEC1, VMA13, VMA5, VPS22, VPS23, VPS27, VRP1, WAL1, YSA1, ZCF13, C2_00130W_A, C2_08300C_A, CR_04670C_A, C1_12460C_A, C6_04200C_A, CR_01860W_A, C3_04980W_A, CR_00550W_A, C2_00530W_A, CR_01840W_A, C1_04250C_A, CR_06350C_A,
C1_02140C_A, CR_07970C_A, C1_12420C_A, CR_07930C_A, CR_07610C_A, C1_14370W_A, CR_01850C_A, C4_04940W_A, C3_03940C_A, C5_02090W_A, C2_09410W_A, CR_01460C_A, C3_03240C_A, C4_03970W_A, C5_02950C_A, CR_05000C_A, C5_04500W_A, C2_00990W_A, C5_02960C_A, C4_05720W_A, C7_04220W_A, CR_05280W_A, C7_01860W_A, C1_10370W_A

RNA-seq - wt vs TF overexpression (indirect evidence; PMID 29590106). Strain SN95. Condition: Control, YPD, 30.C. Genes positively regulated (91):
ADO1, AHR1, ATP1, BET2, C1_05790W_A, QCR10, C1_06640C_A, C1_07280C_A, C1_08930C_A, C1_11260C_A, C2_04170C_A, C2_04570W_A, C2_06630C_A, C2_07910C_A, C2_08340C_A, C2_08400C_A, IRF1, C2_09340W_A, C3_02250C_A, C3_06370C_A, C3_07800C_A, C4_00330C_A, C4_04020C_A, C4_04970C_A, C4_05330C_A,
C4_06210C_A, C5_00310C_A, C5_01020C_A, C5_02040W_A, C6_03130W_A, C7_00490C_A, C7_00500W_A, C7_01380W_A, COX9, CR_00340C_A, CR_01950W_A, CR_04110W_A, CR_04160C_A, CR_04240C_A, CR_08500W_A, CR_08610W_A, CR_09640C_A, CYB5, DBP7, ECM1, EFB1, ELF1, ERB1, FUM11, HIT1,
HYR1, IDH1, KAR2, MPP10, NOG1, NOP13, NOP6, NSA1, OPT6, PGA56, PRN3, PRS5, RPC11, RPS12, RPS3, RPS30, SOD1, TIM13, TUF1, YAH1, YTM1, C4_03420C_A, C2_00670C_A, C5_01120W_A, C1_02560W_A,
C3_03700C_A, C2_10040W_A, C4_04540C_A, C7_02230W_A, C1_00050C_A, C2_06060C_A, C3_02650W_A, C3_01290W_A, C4_06700W_A, C6_03190C_A, C7_03900W_A, CR_09430C_A, CR_00790C_A, C5_04450C_A, C6_01250W_A, C5_00410W_A

RNA-seq analysis - TF Over-expression vs WT (indirect evidence; PMID 29590106). Strain CaLC5012. Condition: Grown in YPD medium at 30 ºC until mid-log phase (approximately 4 hours) in the absence of doxycycline. Transcription factor promotor switch to tetO in the absence of doxycycline. Genes positively regulated (309):
AHA1, ALS1, ALS3, ALS5, AOX1, ARG4, ARO10, ARO9, ARR3, BMT3, BRG1, BUL1, C1_00160C_A, C1_00330C_A, C1_00410C_A, C1_01210W_A, C1_01250W_A, C1_01850C_A, C1_01910W_A, C1_02240W_A, C1_02290C_A, C1_02760W_A, C1_03870C_A, C1_04370C_A, C1_05190C_A,
C1_05370C_A, C1_05630C_A, C1_05800C_A, C1_05900W_A, C1_05920W_A, C1_06510C_A, C1_07040C_A, C1_07050C_A, C1_07160C_A, C1_08900W_A, C1_09320C_A, C1_09430W_A, C1_09520C_A, C1_09840C_A, C1_10140C_A, C1_10280C_A, C1_11000C_A, C1_11410C_A, CIS312, C1_11880W_A, C1_13060C_A, C1_13100W_A, C1_14080W_A, C1_14090W_A, C2_00690W_A,
C2_02270C_A, C2_02280W_A, C2_03360W_A, C2_03460C_A, C2_04080W_A, C2_04180C_A, C2_04440W_A, C2_04790C_A, C2_06520C_A, C2_06930C_A, C2_07180W_A, C2_07190C_A, C2_07720C_A, C2_07790C_A, C2_08330W_A, C2_09810C_A, C2_10130W_A, C2_10730W_A, C3_00840C_A, C3_02030W_A, C3_02710W_A, C3_03460C_A, SNU13, C3_05990C_A, C3_06240C_A,
C3_06400C_A, EVP1, C4_01220C_A, C4_01860C_A, C4_01990W_A, C4_02770C_A, C4_02780W_A, C4_03230C_A, C4_03720C_A, C4_04380C_A, OMA1, C4_05250W_A, C4_07140W_A, C5_00100C_A, C5_00150C_A, C5_00350C_A, C5_00550C_A, C5_02010C_A, C5_02590C_A, C5_03430W_A, C5_03700C_A, C5_03770C_A, C5_03930C_A, C5_04420W_A, C5_04480C_A,
C5_04690C_A, C5_04900C_A, C5_05180W_A, C5_05250C_A, C6_00730W_A, C6_00760W_A, C6_00920W_A, C6_02090C_A, C6_02210W_A, C6_02330W_A, C6_02620C_A, C6_03310W_A, C6_03740W_A, C7_00380W_A, C7_00430W_A, C7_01020C_A, C7_01600W_A, C7_02550C_A, C7_03030W_A, C7_03150W_A, C7_03480W_A, C7_03500W_A, C7_03590C_A, C7_03850W_A, C7_04140C_A,
CAP1, CCC1, CCT2, CCT3, CCT5, CCT6, CCT8, CDC37, CDG1, CEK1, CFL11, CIP1, CPH1, CPR6, CRD2, CR_00220W_A, CR_01410C_A, CR_02270C_A, CR_02880W_A, CR_03350C_A, CR_03860C_A, CR_03870W_A, CR_03980W_A, CR_05550C_A, CR_05580C_A,
CR_07080W_A, CR_07220C_A, CR_07680C_A, CR_08420W_A, CR_09240C_A, CR_09560C_A, CR_09570W_A, GNP2, CR_09930W_A, CR_09990W_A, CR_10060W_A, CR_10280W_A, CTA8, CTR1, CYC3, DBP2, DCK1, DED1, DEF1, DIM1, EBP1, ECE1, ENA21, ERG25, EXG2,
FAV2, FET31, FGR22, FGR39, FMO2, FRE30, FUM12, GAC2, GAD1, GAP4, GDE1, GDH2, GIM5, GLG2, GLX3, GNP3, GPX1, GRE2, GRP2, GUA1, HAS1, HBR1, HCH1, HGC1, HGT1,
HGT12, HGT14, HMG1, HMT1, HSP104, HSP21, HSP60, HSP70, HSP78, HTS1, HWP1, IDP2, IHD1, IHD2, IMP4, IRO1, KAR9, KGD1, KGD2, KIP4, KRE30, LHS1, MAC1, MAK5, MCM6,
MDJ1, MDR1, MEU1, MIA40, MIR1, MKK2, MOB2, C5_01700W_A, MRF1, MRPL19, MRPL33, MRPL40, MSI3, MTM1, MYO2, NDH51, NMA111, NOP1, NOP14, NOP8, OPY2, PCK1, PDC12, PET9, PGA13,
PGA34, PHO13, PHR1, PLC2, PPT1, PRN2, PRN4, PRS1, PUT2, PWP1, RAS1, RAX1, RBT1, RBT4, RFX2, RHD2, RHO2, RIA1, RIX7, RLP24, RPA135, RPA190, RRP42, SAP1, SBA1,
SEC72, SFH5, SGT2, SIK1, SIS1, SKN1, SMM1, SOD4, SOD5, SOF1, SSA2, SSC1, STI1, SUV3, SVF1, TCP1, TEC1, TIF5, TIM10, TIP20, TOM22, TOM7, TPO4, UME6, URA7,
WOR1, WOR3, YDJ1, YHM1, YKE2, YMX6, YVH1, ZCF25, ZCF35

RNA-seq analysis - TF Over-expression vs WT (indirect evidence; PMID 29590106). Strain CaLC5012. Condition: Grown in YPD medium at 30 ºC until mid-log phase (approximately 4 hours) in the absence of doxycycline. Transcription factor promotor switch to tetO in the absence of doxycycline. Genes negatively regulated (249):
ALS2, ALS4, APA2, AQY1, ARA1, ARF1, ARG8, ASE1, ATP6, AUT7, BIO2, BMT4, BMT9, C1_00520W_A, C1_01610C_A, C1_01750W_A, C1_02020W_A, C1_03120W_A, C1_03150C_A, C1_03460C_A, C1_03660W_A, C1_03750W_A, C1_04110W_A, C1_04590W_A, C1_04700C_A,
C1_04960C_A, C1_05480C_A, C1_05520W_A, C1_06660W_A, C1_06860W_A, C1_06870C_A, C1_07450W_A, C1_08530W_A, C1_09000W_A, C1_09060C_A, C1_09310C_A, C1_10340W_A, C1_10360C_A, C1_10410W_A, C1_10500W_A, C1_10810W_A, C1_10890C_A, C1_11010C_A, C1_11080W_A, CWP419, C1_12880C_A, C1_13260W_A, C1_14190C_A, C1_14350W_A, C1_14480W_A,
C1_14500C_A, C2_00060C_A, C2_00180C_A, C2_01540W_A, C2_01920C_A, BNA32, C2_02650C_A, C2_02920W_A, SKY2, C2_06610C_A, C2_06760C_A, C2_07440C_A, C2_08580W_A, C2_10600W_A, C3_00190W_A, C3_00210C_A, C3_01220W_A, C3_01230C_A, C3_01260C_A, C3_01540W_A, C3_01620W_A, C3_03370C_A, C3_03510C_A, C3_04650W_A, C3_05250C_A,
C3_05360C_A, C3_05400C_A, C3_05450C_A, C4_00050W_A, SMF11, C4_01020C_A, C4_01970W_A, GPI14, C4_02200C_A, C4_02330C_A, C4_03160C_A, C4_03710C_A, C4_03950C_A, C4_03960W_A, C4_04140W_A, C4_04270W_A, C4_04990C_A, C4_05000W_A, C4_05440C_A, C4_05730W_A, C4_05970W_A, C4_06620C_A, C5_00090C_A, C5_00140C_A, C5_02640W_A,
C5_03040W_A, C5_03440W_A, C5_03460C_A, C5_03510C_A, C5_03520W_A, C5_03560W_A, C5_03880C_A, C5_04050W_A, C5_05210W_A, C6_00290W_A, C6_00980C_A, C6_01400W_A, C6_02450W_A, C6_02550W_A, C6_02950C_A, C6_03290W_A, C6_03420W_A, C6_03540W_A, C6_03590C_A, C7_00880C_A, C7_00910C_A, C7_01670W_A, C7_02140W_A, C7_02630W_A, C7_02670W_A,
CAN1, CAN2, CAT1, CAT8, CFL2, CHA1, CIS2, CLB2, CM_00250W, COQ4, COX1, CPY1, CRG1, CR_02060W_A, CR_02510W_A, CR_02570C_A, CR_02670C_A, CR_02940C_A, CR_03460W_A, CR_03710C_A, CR_04220C_A, CR_04760C_A, CR_05210W_A, CR_05360C_A, CR_05440W_A,
CR_06170W_A, CR_06550C_A, CR_06600C_A, CR_09100C_A, CR_09350C_A, CR_10200W_A, CTA9, CWH43, CYB2, DAL1, DAL4, DLD1, DPP2, DUR1,2, ECM15, ECM3, FCA1, FCR1, FCY24, FGR29, FGR41, FTH1, GAP2, GAT1, GCV3,
GDH3, GDS1, GPI1, GRE3, HAP43, HSK3, IFF11, INO1, INO4, LRO1, MDL1, MEP1, MET14, MET3, MET4, MIG1, MIH1, MNN1, MNN22, MOH1, MRV2, MSN4, MXR1, NAD2, NAD5,
NTH1, NUP, OFD1, OPT1, OPT7, OYE23, PFK26, PGA11, PGA33, PGA48, PKH3, PLB1, PNC1, PNG2, PRC2, PRM9, PTP2, PTR2, RBE1, RBF1, RHD1, RIM15, RME1, RRNL, RRNS,
RSN1, RTA3, RVS162, RXT3, SAP3, SAS3, SKN2, SNR52, SSN6, SSY1, STP1, SUL2, SYG1, TGL99, THI20, TOS4, UGA33, UME7, VMA10, VPS70, WSC4, YDC1, YMC2, YWP1
